A drug

Properties:
* Formula: C59H84N18O14
* Exact mass: 1268.6414
* Mol weight: 1269.41

Efficacy:
* Antineoplastic, Gonadotropin-releasing hormone receptor agonist

Targets:
* GNRHR

Pathways of the targets:
* Neuroactive ligand-receptor interaction (hsa04080)
* GnRH signaling pathway (hsa04912)

Class:
* Hormonal agent
* DG01494  Gonadotropin-releasing hormone (GnRH) receptor agonist

This drug is Goserelin (USAN/INN).
KEGG drug D04405

Classification:
* Anatomical Therapeutic Chemical (ATC) classification > L ANTINEOPLASTIC AND IMMUNOMODULATING AGENTS > L02 ENDOCRINE THERAPY > L02A HORMONES AND RELATED AGENTS > L02AE Gonadotropin releasing hormone analogues > L02AE03 Goserelin
* Drug groups > Hormonal agent > DG01494  Gonadotropin-releasing hormone (GnRH) receptor agonist > DG00731  Goserelin
* Target-based classification of drugs > G Protein-coupled receptors > Rhodopsin family > Gonadotropin-releasing hormone > GNRHR

Comment:
* ATC code: L02AE03
* Chemical structure group: DG00731
* Product (DG00731): D00573<JP/US>

Cross-references:
* CAS: 65807-02-5
* PubChem: 47206287
* LigandBox: D04405
* J-GLOBAL: J34.701I
